Transport: carboxyzome in Synechococcus elongatus PCC 7942
Subsystem of iJB785, a genome-scale metabolic model of Synechococcus elongatus PCC 7942. It holds 7 reactions.

1. Oxygen transport into the carboxyzome via diffusion
   O2 [cytosol] → O2 [carboxyzome]

2. Ribulose-1,5-bisphosphatase transport into the carboxyzome
   D-Ribulose 1,5-bisphosphate [cytosol] → D-Ribulose 1,5-bisphosphate [carboxyzome]

3. 3-phosphoglycerate transport out of the carboxyzome
   3-Phospho-D-glycerate [carboxyzome] → 3-Phospho-D-glycerate [cytosol]

4. Proton transport to carboxysome via diffusion
   H+ [cytosol] ⇌ H+ [carboxyzome]

5. Bicarbonate transport to carboxyzome
   Bicarbonate [cytosol] → Bicarbonate [carboxyzome]

6. 2-phosphoglycolate transport out of the carboxyzome
   2-Phosphoglycolate [carboxyzome] → 2-Phosphoglycolate [cytosol]

7. H2O transport into CAX (diffusion)
   H2O [cytosol] ⇌ H2O [carboxyzome]